UDP-3-O-[(3R)-3-hydroxydecanoyl]-N-acetyl-alpha-D-glucosamine (cpd46180) in ModelSEED biochemistry

formula C27H43N3O19P2, charge -2, mass 775.593; SMILES CCCCCCC[C@@H](O)CC(=O)O[C@H]1[C@H](O)[C@@H](CO)O[C@H](OP(=O)([O-])OP(=O)([O-])OC[C@H]2O[C@@H](n3ccc(=O)[nH]c3=O)[C@H](O)[C@@H]2O)[C@@H]1NC(C)=O; InChIKey MQPZMQHQQMJGDE-MCDYFTFASA-L

MetaCyc CPD-22407

Formed in:
- UDP-N-acetylglucosamine + (R)-3-Hydroxydecanoyl-[acyl-carrier protein] <=> ACP + UDP-3-O-[(3R)-3-hydroxydecanoyl]-N-acetyl-alpha-D-glucosamine (rxn57818)
Consumed in:
- H2O + UDP-3-O-[(3R)-3-hydroxydecanoyl]-N-acetyl-alpha-D-glucosamine <=> Acetate + UDP-3-O-[(3R)-3-hydroxydecanoyl]-alpha-D-glucosamine (rxn60688)